MNXR181830: aldehyde dehydrogenase [NAD(P)+]

Reaction: hexacosanoate (MNXM1833) + NADPH (MNXM738702) = 20-hexacosenal (MNXM35489) + NADP(+) (MNXM5) + H2O (WATER)
Not balanced or not checked.
Compounds:
- hexacosanoate (MNXM1833; chebi:31013), C26H51O2, charge -1, SMILES CCCCCCCCCCCCCCCCCCCCCCCCCC(=O)[O-]
- NADPH (MNXM738702; chebi:57783), C21H26N7O17P3, charge -4, SMILES NC(=O)C1=CN([C@@H]2O[C@H](COP(=O)([O-])OP(=O)([O-])OC[C@H]3O[C@@H](N4C=NC5=C4N=CN=C5N)[C@H](OP(=O)([O-])[O-])[C@@H]3O)[C@@H](O)[C@H]2O)C=CC1
- 20-hexacosenal (MNXM35489; metacycM:CPD-7889), C26H50O, charge 0, SMILES CCCCC/C=C/CCCCCCCCCCCCCCCCCCC=O
- NADP(+) (MNXM5; chebi:58349), C21H25N7O17P3, charge -3, SMILES NC(=O)C1=CC=C[N+]([C@@H]2O[C@H](COP(=O)([O-])OP(=O)([O-])OC[C@H]3O[C@@H](N4C=NC5=C4N=CN=C5N)[C@H](OP(=O)([O-])[O-])[C@@H]3O)[C@@H](O)[C@H]2O)=C1
- H2O (WATER; mnx:WATER), H2O, charge 0, SMILES [H]O[H]
EC numbers: 1.2.1.5 (aldehyde dehydrogenase [NAD(P)(+)])

The same reaction in each source database:
- ModelSEED rxn36516 (aldehyde dehydrogenase [NAD(P)+]; ALDEHYDE-DEHYDROGENASE-NADORNOP+-RXN.c.metaexp.CPD-7832_CPD-7889_NADP_NADPH; ALDH; aldehyde:NAD(P)+ oxidoreductase): H2O + NADP + 20-hexacosenal = NADPH + hexacosanoate
